Pathway figure: Autophagy regulation by glycolysis
Paper: Perspectives of Targeting Autophagy as an Adjuvant to Anti-PD-1/PD-L1 Therapy for Colorectal Cancer Treatment. Nasrah ALKhemeiri, et al. Cells. 2025 May;14(10). PMC12110659, F2
Text mining of the figure suggests these Homo sapiens genes: MTOR, RHEB, GAPDH, STAT3

Caption: Autophagy regulation by glycolysis. A: The HK II protein contains a TOS motif, which allows it to inhibit mTOR by binding to it through this specific motif. As a result, it triggers the process of autophagy within the cell. B, C, D: During periods of starvation, AMPK is induced, which in turn stimulates the phosphorylation of two key glycolysis enzymes, PFKFB3 and GAPDH, and simultaneously promotes autophagy. E, F: GAPDH is known to form complexes with Rheb and has been found to inhibit the activity of mTOR; when mTOR is inhibited, it leads to the promotion of autophagy. G, H: PKM2 plays a role in promoting the JAK/STAT3 pathway and inhibiting the mTOR pathway, which ultimately leads to the promotion of autophagy. I: LDH is involved in the conversion of pyruvate to lactate while releasing protons as a byproduct. The released protons contribute to the acidification of autophagosomes, leading to an increase in acidity, which in turn promotes the process of autophagy. PGI: phosphoglucose isomerase, PGK: phosphoglycerate kinase, PGM: phosphoglycerate mutase, TOS: TOR signaling motif, HK II: Hexokinase 2, PFK-P3: phosphofructokinase, GAPDH: Glyceraldehyde 3-phosphate dehydrogenase, PKM2: pyruvate kinase M2, LDH: lactate dehydrogenase, AMPK: AMP-activated protein kinase, mTOR: mammalian target of rapamycin, Rheb: Ras homolog enriched in brain, STAT3: signal transducer and activator of transcription proteins, JAK: Janus kinase
